Text mining of the figure suggests these Homo sapiens genes: SLC3A2, SLC7A11, GPX4, GSS, KEAP1
Text mining of the figure suggests these Mus musculus genes: Slc3a2, Slc7a11, Gpx4, Gss, Keap1, 106821731, Il1

Caption: Schematic diagram of the mechanisms by which anemoside B4 (AB4) ameliorates SALI by regulating the AGE/RAGE/Nrf2 pathway. Adapted from BioRender [Created in BioRender. Chen, Y. (2025) https://BioRender.com/93y24c0], used under license. Copyright © [2025] BioRender. All rights reserved
Paper: Anemoside B4 targets RAGE to attenuate ferroptosis in sepsis-induced acute lung injury. Yue Bu, et al. Front Pharmacol. 2025;16(NA). PMC12350364, F11
Pathway figure: Mechanisms by which anemoside B4 (AB4) ameliorates SALI by regulating the AGE/RAGE/Nrf2 pathway
